Pathway figure: Working model for the synergistic effect of TPL and ATF on tumour cells
Paper: Herbal compound triptolide synergistically enhanced antitumor activity of amino-terminal fragment of urokinase. Yuli Lin, et al. Mol Cancer. 2013;12:54-54. PMC3728221, F8
Candidate Homo sapiens genes, from OCR of the figure and alias matching: GPI, FADD, CCND1, SKP2, CASP3, BAX, CASP9
Candidate Mus musculus genes, from OCR of the figure and alias matching: di, Fadd, Ccnd1, Myc, Skp2, Bax

Caption: A working model for the synergistic effect of TPL and ATF on tumour cells. TPL and ATF cooperatively induce apoptosis through caspase-dependent pathway and cell cycle arrest. In HCT116 cells, combined treatment with TPL and ATF at a low dosage inhibits AKT phosphorylation and subsequently inactivates NF-κB. The inhibition of NF-κB leads to down-regulation of c-FLIP, activation of caspases-9/caspase-3 and JNK-c-JUN pathway, and cell cycle arrest, which finally promotes cell apoptosis. In addition, the suppression of NF-κB leads to decreased expression of uPAR, MMP-9 and phospho-FAK, thereby inhibiting tumor cell migration and invasion. Furthermore, ATF can segregate uPA from its receptor uPAR, thus blocking ECM remodeling and anti-angiogenesis processes.
